Organism: Yersinia pestis KIM
Source: RegPrecise 3
Regulator type: Transcription factor
Regulation mode: activator
Size: 1 genes in 1 operons
Method: comparative genomics reconstruction; positions are relative to the first gene's start codon

Regulated operons:
Operon rhaS
  Site: ATCTAAAAAAAATCGCT-(17)-TGTCAAAAATTGAAGGT at -128 (score 9.4)
  rhaS (y0590): L-rhamnose operon transcriptional activator RhaS, AraC family

Regulon: RhaR regulon
Biological process: Rhamnose utilization
Effector: Rhamnose
Regulator family: AraC
Regulator locus tag: y0591
Regulog: RhaR - Enterobacteriales
